Organism: Homo sapiens

Complexes listed under this subunit:
1. [this subunit] x6 [PDB; PDB:6zwk]
2. [this subunit] x2, PAXIP1 x2 [PDB; PDB:3sqd]
3. [this subunit] x2, MDC1 x2 [PDB, SPIKE; PDB:2azm]
4. [this subunit], HLA-G, B2M, LILRB2 [PDB; PDB:2dyp]
5. NBN, [this subunit], MRE11, ATM, MDC1, RAD50 [KEGG-MEDICUS]
6. [this subunit] x2, HLA-G x2, B2M x2 [PDB; PDB:2d31, PDB:1ydp]
7. [this subunit] x2, MCPH1 x2 [PDB; PDB:3shv, PDB:3u3z, PDB:3szm]
8. NBN, RNF8, [this subunit], MRE11, ATM, MDC1, RAD50 [KEGG-MEDICUS]
9. MDC1-H2AFX-TP53BP1 complex: [this subunit], TP53BP1, MDC1 [CORUM, Compleat; PMID 12607005]
10. GammaH2AFX-NDHII-Ku70-DNA complex: XRCC6, [this subunit], DHX9 [CORUM, Compleat; PMID 15613478]
11. [this subunit] complex I: NPM1, PARP1, HSPA5, [this subunit], CALR, DHX30, H2BC26 [CORUM, Compleat; PMID 16522924]
12. HT_DM_Cluster255: NCAM2, H2AC4 x2, H2AC11 x5, NCAM1, [this subunit], PCBD1, H2AC20, H2AC18 x2, H2AC25, H2AC21, H2AC6, H2AC12, H2AC1, H2AC14, H2AJ, PCBD2 [Compleat; PMID 22036573]

Subunit: H2AX